CelR regulon
Vibrio parahaemolyticus RIMD 2210633, RegPrecise 3

Biological process: Cellobiose utilization
Effector: Cellobiose-6-phosphate
Regulator family: LacI
Regulator locus tag: VP2632
Regulog: CelR - Vibrionales
Regulator type: Transcription factor
Regulation mode: repressor
Size: 7 genes in 2 operons
Method: comparative genomics reconstruction; positions are relative to the first gene's start codon

Regulated operons:
Operon celG
  Site: AAGCGCAACCGGTTGCGCTA at -183 (score 7)
  celG (VP2638): oligosaccharide deacetylase
Operon celB-celD-celA-bglA-celE-celR
  Site: TAGCGCAACCGGTTGCGCTT at -84 (score 7.1)
  celB (VP2637): PTS system, cellobiose-specific IIB component (EC 2.7.1.69)
  celD (VP2636): PTS system, cellobiose-specific IIC component (EC 2.7.1.69)
  celA (VP2635): PTS system, cellobiose-specific IIA component (EC 2.7.1.69)
  bglA (VP2634): 6-phospho-beta-glucosidase (EC 3.2.1.86)
  celE (VP2633): Cellobiose phosphotransferase system YdjC-like protein
  celR (VP2632): Transcriptional regulator for cellobiose utilization, LacI family
